Man-12-Man-Proteins (cpd36233) in ModelSEED biochemistry

formula C15H25NO12R3, charge 1; SMILES *[NH2+][C@H](C(*)=O)C(*)O[C@H]1O[C@H](CO)[C@@H](O)[C@H](O)[C@@H]1O[C@H]1O[C@H](CO)[C@@H](O)[C@H](O)[C@@H]1O

Synonyms: an alpha-D-Man-(1->2)-alpha-D-Man-3-O-(Ser/Thr)-[protein]

MetaCyc Man-12-Man-Proteins

Formed in:
- GDP-mannose + O-D-MANNOSYL-PROTEIN <=> GDP + H+ + Man-12-Man-Proteins (rxn43362)
Consumed in:
- GDP-mannose + Man-12-Man-Proteins <=> GDP + H+ (rxn42186)